MNXR206127: reaction in the MetaNetX namespace

Reaction: N-acetyl-beta-neuraminate (MNXM1106047) + ganglioside GM1 (MNXM1563993) = GD1b (MNXM1563986) + H2O (WATER)
Not balanced or not checked.
Compounds:
- N-acetyl-beta-neuraminate (MNXM1106047; chebi:58705), C11H18NO9, charge -1, SMILES CC(=O)N[C@H]1[C@H]([C@H](O)[C@H](O)CO)O[C@](O)(C(=O)[O-])C[C@@H]1O
- ganglioside GM1 (MNXM1563993; vmhM:gm1_hs), C56H95N3O31*, charge -1, SMILES [*]C(=O)N[C@@H](CO[C@@H]1O[C@H](CO)[C@@H](O[C@@H]2O[C@H](CO)[C@H](O[C@@H]3O[C@H](CO)[C@H](O)[C@H](O[C@@H]4O[C@H](CO)[C@H](O)[C@H](O)[C@H]4O)[C@H]3NC(C)=O)[C@H](O[C@]3(C(=O)[O-])C[C@H](O)[C@@H](NC(C)=O)[C@H]([C@H](O)[C@H](O)CO)O3)[C@H]2O)[C@H](O)[C@H]1O)[C@H](O)/C=C/CCCCCCCCCCCCC
- GD1b (MNXM1563986; vmhM:gd1b_hs), C67H111N4O39*, charge -2, SMILES [*]C(=O)N[C@@H](CO[C@@H]1O[C@H](CO)[C@@H](O[C@@H]2O[C@H](CO)[C@H](O[C@@H]3O[C@H](CO)[C@H](O)[C@H](O[C@@H]4O[C@H](CO)[C@H](O)[C@H](O)[C@H]4O)[C@H]3NC(C)=O)[C@H](O[C@]3(C(=O)[O-])C[C@H](O)[C@@H](NC(C)=O)[C@H]([C@H](O)[C@@H](CO)O[C@]4(C(=O)[O-])C[C@H](O)[C@@H](NC(C)=O)[C@H]([C@H](O)[C@H](O)CO)O4)O3)[C@H]2O)[C@H](O)[C@H]1O)[C@H](O)/C=C/CCCCCCCCCCCCC
- H2O (WATER; mnx:WATER), H2O, charge 0, SMILES [H]O[H]

The same reaction in each source database:
- VMH NEU22: Water + GD1b => N-acetylneuraminate + ganglioside GM1
- VMH NEU33e: Water + GD1b => N-acetylneuraminate + ganglioside GM1
